PON1 (Homo sapiens): relations recorded in HumanCyc
Pathway Commons derived these pairs by rule from the database's reactions. Any PMIDs belong to those reactions, and may not test the pair.

PON1 catalyses a step that precedes the step catalysed by ACSS1; ACSS2 [PMID 10843999]; ACSS3; SULT1A2 [PMID 447677].
PON1 controls consumption of aminoparathion; aryl dialkyl phosphate; parathion [PMID 12625227, 16331452]; phenyl acetate [PMID 20839225, 22414384, 25027835]; simvastatin.
PON1 controls production of 4-aminophenol; 4-nitrophenolate; O,O-diethyl thiophosphate; acetate; dialkyl phosphate(1-); mevinolinate; phenols.